MNXR156108: 3 hydroxyacyl CoA dehydratase 3 hydroxy 9Z 12Z octadec dienyl CoA

Reaction: S 3 hydroxy 9Z 12Z octadecedienyl CoA = Trans cis cis octadeca 2 9 12 trienoyl CoA + H2O
Not balanced or not checked.
Compounds:
- S 3 hydroxy 9Z 12Z octadecedienyl CoA (MNXM1091806; biggM:3hlnlccoa)
- Trans cis cis octadeca 2 9 12 trienoyl CoA (MNXM1093301; biggM:lnlc2coa)
- H2O (WATER; mnx:WATER), H2O, charge 0, SMILES [H]O[H]

The same reaction in each source database:
- BiGG ECOAH34 (3 hydroxyacyl CoA dehydratase 3 hydroxy 9Z 12Z octadec dienyl CoA): H2O H2O + Trans cis cis octadeca 2 9 12 trienoyl CoA = S  3 hydroxy  9Z 12Z  octadecedienyl CoA
